References for The Diamidocarbazole Substituted Anion Transporter (DSAT) Family (TC 2.B.63)
============================================================

Davis, J.T., P.A. Gale, and R. Quesada. (2020). Advances in anion transport and supramolecular medicinal chemistry. Chem Soc Rev. [Epub: Ahead of Print]
Maslowska-Jarzyna, K., A. Cataldo, A. Marszalik, I. Ignatikova, S.J. Butler, R. Stachowiak, M.J. Chmielewski, and H. Valkenier. (2022). Dissecting transmembrane bicarbonate transport by 1,8-di(thio)amidocarbazoles. Org Biomol Chem 20: 7658-7663.